GTF2A1 (general transcription factor IIA, 1, 19/37kDa)
Signalling relations curated in SPIKE. Organism: Homo sapiens.

- Member of: TFIIA (complex)
- Interacts with: TBPL1 (IP) [PMID 17353931]; TBP (IP) [PMID 8006019, 16713569]; CREB1 (Y2H) [PMID 20936779]; GTF2A2 [PMID 8626665]